iSSON_1240: Transport Outer Membrane Porin
Organism: Shigella sonnei Ss046
19 reactions and 5 genes.

- 3-Phospho-D-glycerate [extracellular space] ⇌ 3-Phospho-D-glycerate [periplasm]. 3 Phospho D glycerate transport via diffusion extracellular to periplasm, encoded by phoE or SSON_1748 or ompC.
- Deoxyribose [extracellular space] ⇌ Deoxyribose [periplasm]. Deoxyribose transport via diffusion extracellular to periplasm, encoded by phoE or SSON_1748 or ompC.
- Isocitrate [extracellular space] ⇌ Isocitrate [periplasm]. Citrate transport via diffusion extracellular to periplasm, encoded by phoE or SSON_1748 or ompC.
- 2-Aminoethylphosphonate [extracellular space] ⇌ 2-Aminoethylphosphonate [periplasm]. AEP transport via diffusion extracellular to periplasm, encoded by phoE or SSON_1748 or ompC.
- L Cystine [extracellular space] ⇌ L Cystine [periplasm]. L cystine transport via diffusion extracellular to periplasm, encoded by phoE or SSON_1748 or ompC.
- D-Tagatose [extracellular space] ⇌ D-Tagatose [periplasm]. D Tagatose transport via diffusion extracellular to periplasm, encoded by phoE or SSON_1748 or ompC.
- D-Glycerate 2-phosphate [extracellular space] ⇌ D-Glycerate 2-phosphate [periplasm]. D Glycerate 2 phosphate transport via diffusion extracellular to periplasm, encoded by phoE or SSON_1748 or ompC.
- Formamide [extracellular space] ⇌ Formamide [periplasm]. Formamide transport via diffusion extracellular to periplasm, encoded by phoE or SSON_1748 or ompC.
- Oxaloacetate [extracellular space] ⇌ Oxaloacetate [periplasm]. Oxaloacetate transport via diffusion extracellular to periplasm (EC 5.3.2.2), encoded by SSON_1748 or phoE or ompC.
- Tetrathionate [extracellular space] ⇌ Tetrathionate [periplasm]. Tetrathionate transport via diffusion extracellular to periplasm, encoded by phoE or SSON_1748 or ompC.
- Salmochelin-SX [extracellular space] ⇌ Salmochelin-SX [periplasm]. Salmochelin SX via diffusion extracellular to periplasm, encoded by phoE or SSON_1748 or ompC.
- Cellobiose [extracellular space] ⇌ Cellobiose [periplasm]. Cellobiose transport transport via diffusion extracellular to periplasm, encoded by phoE or ompF or SSON_1748 or ompC.
- Cis-Aconitate [extracellular space] ⇌ Cis-Aconitate [periplasm]. Cisaconitat transport via diffusion extracellular to periplasm, encoded by phoE or SSON_1748 or ompC.
- Aminoimidazole-riboside [extracellular space] ⇌ Aminoimidazole-riboside [periplasm]. Aminoimidazole riboside transport via diffusion extracellular to periplasm, encoded by phoE or SSON_1748 or ompC.
- Raffinose [extracellular space] ⇌ Raffinose [periplasm]. Raffinose transport transport via diffusion extracellular to periplasm, encoded by phoE or ompF or SSON_1748 or ompC.
- 3 Hydroxyphenylacetic acid [extracellular space] ⇌ 3 Hydroxyphenylacetic acid [periplasm]. 3 hydroxyphenylacetic acid transport via diffusion extracellular to periplasm, encoded by phoE or ompF or SSON_1748 or ompC.
- D Galactosamine [extracellular space] ⇌ D Galactosamine [periplasm]. D Galactosamine transport transport via diffusion extracellular to periplasm, encoded by phoE or ompF or SSON_1748 or ompC.
- Salicin [extracellular space] ⇌ Salicin [periplasm]. Salicin transport transport via diffusion extracellular to periplasm, encoded by phoE or ompF or SSON_1748 or ompC.
- Sucrose [periplasm] → Sucrose [cytosol]. Sucrose transport via permease, encoded by SSON_2450.